superpathway of bitter acids biosynthesis

Source: MetaCyc pathway diagram

Processes:
1. coenzyme A + isobutanoate + ATP => AMP + isobutanoyl-CoA + diphosphate
   catalysed by: isobutanoate/2-methylbutanoate--CoA ligase
2. 3 malonyl-CoA + isobutanoyl-CoA + 3 H+ => phlorisobutanophenone + 4 coenzyme A + 3 CO2
   catalysed by: 2-acylphloroglucinol synthase; BUS [cytoplasm]
3. DMAPP + phlorisobutanophenone => 4-prenylphlorisobutyrophenone + H+ + diphosphate
   catalysed by: 2-acylphloroglucinol 4-prenyltransferase [plastid membrane]; 2-acylphloroglucinol 4-prenyltransferase (needs or is activated by Fe2+)
4. 4-prenylphlorisobutyrophenone + DMAPP => deoxycohumulone + diphosphate
   catalysed by: 2-acyl-4-prenylphloroglucinol 6-prenyltransferase
5. deoxycohumulone + DMAPP => colupulone + diphosphate
   catalysed by: 2-acyl-4-prenylphloroglucinol 6-prenyltransferase
6. coenzyme A + ATP + 2-methylbutanoate => 2-methylbutanoyl-CoA + AMP + diphosphate
   catalysed by: isobutanoate/2-methylbutanoate--CoA ligase
7. 3 malonyl-CoA + 3 H+ + 2-methylbutanoyl-CoA => 3 CO2 + phlormethylbutanophenone + 4 coenzyme A
   catalysed by: 2-acylphloroglucinol synthase
8. DMAPP + phlormethylbutanophenone => 4-prenylphlormethylbutanophenone + H+ + diphosphate
   catalysed by: 2-acylphloroglucinol 4-prenyltransferase [plastid membrane]
9. DMAPP + 4-prenylphlormethylbutanophenone => deoxyadlupulone + diphosphate
   catalysed by: 2-acyl-4-prenylphloroglucinol 6-prenyltransferase
10. O2 + A(H2) + deoxyadlupulone => adhumulone + H2O + A
   catalysed by: 2-acyl-4,6-diprenylphloroglucinol hydroxylase
11. ATP + isovalerate + coenzyme A => isovaleryl-CoA + diphosphate + AMP
   catalysed by: isovalerate--CoA ligase
12. isovaleryl-CoA + 3 malonyl-CoA + 3 H+ => 3 CO2 + 4 coenzyme A + phlorisovalerophenone
   catalysed by: 2-acylphloroglucinol synthase; BUS [cytoplasm]
13. phlorisovalerophenone + DMAPP => diphosphate + H+ + 4-prenylphlorisovalerophenone
   catalysed by: 2-acylphloroglucinol 4-prenyltransferase (needs or is activated by Fe2+); 2-acylphloroglucinol 4-prenyltransferase [plastid membrane]
14. 4-prenylphlorisovalerophenone + DMAPP => deoxyhumulone + diphosphate
   catalysed by: 2-acyl-4-prenylphloroglucinol 6-prenyltransferase
15. O2 + deoxyhumulone + A(H2) => H2O + humulone + A
   catalysed by: 2-acyl-4,6-diprenylphloroglucinol hydroxylase
16. A(H2) + O2 + deoxycohumulone => H2O + A + cohumulone
   catalysed by: 2-acyl-4,6-diprenylphloroglucinol hydroxylase
17. deoxyadlupulone + DMAPP => diphosphate + adlupulone
   catalysed by: 2-acyl-4-prenylphloroglucinol 6-prenyltransferase
18. DMAPP + deoxyhumulone => diphosphate + lupulone
   catalysed by: 2-acyl-4-prenylphloroglucinol 6-prenyltransferase

Identifier: PWY-5134
